An enzyme

Name of this enzyme: Deleted entry
EC 4.2.99.17
Class: Lyases > Carbon-oxygen lyases > Other carbon-oxygen lyases

Comment:
Deleted entry: thermopsin. Listed as EC 2.5.1.51, beta-pyrazolylalanine synthase

History:
EC 4.2.99.17 created 1992, deleted 1992
